Pdcl (MGI:MGI:1914716)
GO-CAM causal activity model. Organism: Mus musculus.

Annotated activities:
- Pdcl acts causally upstream of or within visual perception [PMID 23637185]
- Pdcl acts causally upstream of or within heterotrimeric G-protein complex assembly (occurs in retinal rod cell) [PMID 23637185]